Caption: Schematic diagram of material surface topographical features regulating nerve cell behavior. Nerve cells perceive stimuli of different topographical features through the focal adhesion-pFAK-Rho A signaling pathway.
Paper: The Influence of the Surface Topographical Cues of Biomaterials on Nerve Cells in Peripheral Nerve Regeneration: A Review. Fang Liu, et al. Stem Cells Int. 2021;2021:8124444. PMC8328695, F2
Pathway figure: Influence of the Surface Topographical Cues of Biomaterials on Nerve Cells in Peripheral Nerve Regeneration: A Review
